Organism: Homo sapiens
Source: OmniPath curated transcription factor targets

Targets, with the resources that list them (2):
- ESR1 (estrogen receptor 1): CollecTRI, DoRothEA, ExTRI, NTNU.Curated, SIGNOR, TRRUST; PMID 22174013
- RHO (rhodopsin): CollecTRI, DoRothEA, ExTRI, TRRUST; PMID 19898638, 20551322

Transcription factor: NR2E3 (nuclear receptor subfamily 2 group E member 3)
